Automatic matches of the figure's words to Homo sapiens gene names (unchecked): NPC2, GRN, SHISA5, GLRX, LCN2, CFB, LGALS3BP, PROCR, B2M, PARP11, RAB21, ISG15, CHMP4B, TPST1, SLC25A22, SNRPC, PSMA5, MVP, PSME2, TMEM67, RRBP1, RSAD2, CASP8, NMI, IFIT2, SP110, TAP2, AP3B1, ATP10A, TIMELESS, ENPP4, SLC9D1, STARD3, CXCL11, PPP2R5A, TAPBP, PSMB9, NOD1, LGALS8, MNDA, MOV10, GBP7, SPPL2A, MTHFR, MITD1, PARP12, DCK, TAP1, NOD2, CASP4, VDAC3, RAB10, VASP, RAB32, JARID2, MMP25, MAPK6, TNP2, ICAM1, ORC5, ORAI2, STK40, RAB35, H2AB1, SSX2IP, HMG20A, SH3GLB1

Caption: Red nodes: TLR signaling pathway genes. Blue nodes: Antigen processing and presentation genes. Green nodes: Shared neighbor genes. Cyan nodes: Shared neighbor genes with “reseponse to interferon-β GO term. Red edges: edges from cyan genes to pathway genes.
Paper: Discovery of Intermediary Genes between Pathways Using Sparse Regression. Kuo-ching Liang, et al. PLoS One. 2015;10(9):e0137222. PMC4562633, F4
Pathway figure: Discovery of Intermediary Genes between Pathways Using Sparse Regression
